Pathway figure: Pharmacological mechanism of roflumilast in the treatment of asthma–COPD overlap
Paper: Pharmacological mechanism of roflumilast in the treatment of asthma–COPD overlap. Xiaoli Zhang, et al. Drug Des Devel Ther. 2018;12:2371-2379. PMC6078181, F2
Text mining of the figure suggests these Homo sapiens genes: IL1B, CD4, CFTR, APC, CXCL10, CCL3, CCL4

Caption: The signaling pathway of cAMP in the treatment of ACO.Note: The dotted line represents suppression, and the solid line represents promotion.Abbreviations: ACO, asthma–COPD overlap; APC, antigen-presenting cell; cAMP, cyclic adenosine monophosphate; CCL-X, chemokine C-C-motif ligand-X; CFTR, cystic fibrosis transmembrane conductance regulator; CK, cytokine; CXCL10, C-X-C motif chemokine 10; DC, dendritic cell; EMT, epithelial to mesenchymal transition; GM-CSF, granulocyte-macrophage colony stimulating factor; IFN-γ, interferon-γ; IL-X, interleukin-X; NF-κB, nuclear factor-kappa B; NO, nitric oxide; ROS, reactive oxygen species; SMC, smooth muscle cells; Th17, T-helper 17 lymphocytes; TNF-α, tumor necrosis factor-alpha.
